Adamts18 (MGI:MGI:2442600)
Organism: Mus musculus
Type: Gene Ontology causal activity model

Annotated activities:
- Adamts18 acts causally upstream of or within negative regulation of platelet aggregation [mutant phenotype: PMID 19218546]